Type: protein
Organism: Homo sapiens

Curated causal relations that act on it:
1. calcium(2+) (small molecule) up-regulates the activity of [this protein] by chemical activation.
  Evidence (PMID 22535893; Homo sapiens): Cadherins are Ca(2+)-dependent cell-cell adhesion molecules that play critical roles in animal morphogenesis.

Regulated entity: CDH24
Identifier: Q86UP0
Protein name: Cadherin-24